Causal activity model. Organism: Saccharomyces cerevisiae S288C.

1. proteasome binding, enabled by STS1 [direct assay: PMID 17916559]
   input: RPT1 [PMID 17916559]; RPN12 [PMID 17916559]
   part of: nuclear protein quality control by the ubiquitin-proteasome system [PMID 21075847]

Gene products: RPN12, RPT1, STS1

Model: STS1 binds proteasome